Curated chemical-gene interactions, Comparative Toxicogenomics Database
Organism: organism not stated

Interactions in context:
- the compound analog binds to and results in decreased activity of P2RX7 protein (PMID 21320518)

Compound: protoberberine (MeSH C009090)
